Protein: Psma5 (proteasome subunit alpha 5)
Species: Mus musculus
Database: PhosphoSitePlus regulatory sites
Protein type: EC 3.4.25.1; Protease; Proteasome complex
UniProt: Q9Z2U1

Modified sites with a known effect (1):
- K203 acetylation: KSSLIILkQVMEEKL | domain Proteasome | function: protein degradation | PMID 24037710
